Curated chemical-gene interactions, Comparative Toxicogenomics Database
Organism: Canis lupus familiaris

Effects on cell and tissue processes:
- [tetrahydropalmatine results in decreased import into cell] which results in decreased import of the compound, in Madin Darby Canine Kidney Cells (PMID 34252480)

Compound: Oxaliplatin (MeSH D000077150)
